Pathway: GMP biosynthesis
Organism: Sulfurisphaera tokodaii (strain DSM 16993 / JCM 10545 / NBRC 100140 / 7) (Sulfolobus tokodaii)

Class: Purine metabolism

Sub-pathway: GMP from XMP (L-Gln route)
Step 1 of 1: GMP synthase [glutamine-hydrolyzing] subunit A, gene guaAA (STK_05780), UniProt Q974T4, EC 6.3.5.2
  XMP + L-glutamine + ATP + H2O = GMP + L-glutamate + AMP + diphosphate + 2 H(+) [RHEA:11680]
  Function: Catalyzes the synthesis of GMP from XMP.
  Evidence for the pathway: by sequence model
Step 1 of 1: GMP synthase [glutamine-hydrolyzing] subunit B, gene guaAB (STK_23450), UniProt Q96Y23, EC 6.3.5.2
  XMP + L-glutamine + ATP + H2O = GMP + L-glutamate + AMP + diphosphate + 2 H(+) [RHEA:11680]
